Ortholog: AMSH-like protease
KEGG ortholog K11867
Symbol: STAMBPL1
EC: 3.4.19.12

[Functional classification]
  Enzymes > 3. Hydrolases > 3.1  Acting on ester bonds > 3.1.2  Thioester hydrolases > 3.1.2.15  ubiquitin thiolesterase
  Peptidases > Metallo Peptidases > Family M67
  Ubiquitin system > Deubiquitinating enzyme (DUB) > Ubiquitin-specific proteases (UBPs) > JAMM

[Genes in model organisms]
  Homo sapiens (human): STAMBPL1
  Mus musculus (house mouse): Stambpl1
  Rattus norvegicus (rat): Stambpl1

[Cross-references]
  GO:

[References]
  Sato Y et al. Structural basis for specific cleavage of Lys 63-linked polyubiquitin chains. Nature 455:358-62 (2008)
